A drug

[Properties]
  Formula: C16H19BrN2. C4H4O4
  Exact mass: 434.0841
  Mol weight: 435.31

[Efficacy]
  Antiallergic, H1 receptor antagonist

[Targets]
  HRH1

[Pathways of the targets]
  Neuroactive ligand-receptor interaction (hsa04080)
  Inflammatory mediator regulation of TRP channels (hsa04750)

[Interactions]
  Drug interaction

[Class]
  Anti-allergic agent
  DG01557  Histamine receptor antagonist
  DG01482  Histamine receptor H1 antagonist

Name of this drug: Brompheniramine maleate (USP)
KEGG drug D00663
Also called: Dimetane (TN)

[Classification]
  Anatomical Therapeutic Chemical (ATC) classification > R RESPIRATORY SYSTEM > R06 ANTIHISTAMINES FOR SYSTEMIC USE > R06A ANTIHISTAMINES FOR SYSTEMIC USE > R06AB Substituted alkylamines > R06AB01 Brompheniramine
  Drug groups > Anti-allergic agent > DG01557  Histamine receptor antagonist > DG01482  Histamine receptor H1 antagonist > DG01097  Brompheniramine
  Target-based classification of drugs > G Protein-coupled receptors > Rhodopsin family > Histamine > HRH1
  Rx-to-OTC switch list in the USA [br08315.html]

[Comment]
  ATC code: R06AB01
  Chemical structure group: DG01097
  Product (mixture): D11647<US>

[Cross-references]
  CAS: 980-71-2
  PubChem: 7847729
  ChEBI: 3184
  LigandBox: D00663
  J-GLOBAL: J300.656E
